A compound

## Properties
* Formula: C23H31ClO4
* Exact mass: 406.1911
* Mol weight: 406.94

Name of this compound: 6alpha-Chloro-17-acetoxyprogesterone
KEGG compound C14648
Also called: 6alpha-Chloro-17-hydroxypregn-4-ene-3,20-dione acetate

## Cross-references
* CAS: 2477-73-8
* PubChem: 17395648
* ChEBI: 34473
* NIKKAJI: J66.972E
